Fmnl3: innate immunity interactions
Curated in InnateDB. Organism: Mus musculus.

Eed physically associates with Fmnl3 (physical association). coimmunoprecipitation, stem cell, embryo, PMID 24457600